References for The Peroxiredoxin Heme-binding Protein, Tpx1 (Tpx1) Family (TC 8.A.147)
============================================================

Chen, J.W., C. Dodia, S.I. Feinstein, M.K. Jain, and A.B. Fisher. (2000). 1-Cys peroxiredoxin, a bifunctional enzyme with glutathione peroxidase and phospholipase A2 activities. J. Biol. Chem. 275: 28421-28427.
Normant, V., A. Brault, M. Avino, T. Mourer, T. Vahsen, J. Beaudoin, and S. Labbé. (2020). Hemeprotein Tpx1 interacts with cell-surface heme transporter Str3 in Schizosaccharomyces pombe. Mol. Microbiol. [Epub: Ahead of Print]
Sharapov, M.G., R.G. Goncharov, S.B. Parfenyuk, O.V. Glushkova, and V.I. Novoselov. (2022). The Role of Phospholipase Activity of Peroxiredoxin 6 in Its Transmembrane Transport and Protective Properties. Int J Mol Sci 23:.